Apoptosis regulation via Cl− channels in ESCC cell
Roles of Ion and Water Channels in the Cell Death and Survival of Upper Gastrointestinal Tract Cancers. Atsushi Shiozaki, et al. Front Cell Dev Biol. 2021;9:616933. PMC7991738, F1

Mechanism of apoptosis regulation via Cl− channels in ESCC cell. CLIC1 inhibits apoptosis via TLR2/JNK pathway. ANO9 inhibits apoptosis via centrosome-related genes, such as CEP120, CNTRL, and SPAST.LRRC8A inhibits apoptosis via PI3K/Akt signaling. CLCN2 induces apoptosis via IFN signaling. CFTR induces apoptosis in ESCC via activation of the p38 signaling pathway. Lubiprostone functions as activator of CLCN2 and CFTR, and increases apoptosis in ESCC cells. Lubiprostone is used in the management of idiopathic chronic constipation in patients with cancers, particularly those using opioid analgesics. ESCC: esophageal squamous cell carcinoma; CLIC1, chloride intracellular channel 1; ANO9, anoctamin 9; LRRC8A, leucine-rich repeat-containing protein 8A; CLCN2, chloride channel 2; CFTR, cystic fibrosis transmembrane conductance regulator.

Candidate Homo sapiens genes, from OCR of the figure and alias matching: CLIC1, ANO9, CEP120, CLCN2, TLR2, CNTRL, SPAST, CFTR, LRRC8A
Candidate Mus musculus genes, from OCR of the figure and alias matching: Clic1, Ano9, Cep120, Clcn2, Tlr2, Cntrl, Spast, Cftr, Lrrc8a
